Pathway figure: Impact of IR on NK cell
Paper: Immunomodulation of NK Cells by Ionizing Radiation. Jiarui Chen, et al. Front Oncol. 2020;10:874. PMC7308459, F1

Caption: The impact of IR on NK cell. IR has a pronounced effect on modifying NK cell biology both directly and indirectly. On the one hand, IR induces the secretion of IFN-γ, TNF-α, perforin, and granzyme B of NK cells possibly through the p38-MAPK, ATM, and NF-κB pathway without alteration of activating receptors. On the other hand, IR programs the differentiation of classical activated macrophage (M1), which releases immunostimulatory IL-12 or IL-18 and triggers NK cytotoxicity. DC exposed to LDIR produces enhanced IL-2 and IFN-γ which promote NK functions while DC exposed to HDIR secretes less IL-12. IR also leads to the recruitment and activation of pro-tumor TAN phenotype (N2), alternatively activated macrophage (M2), Treg and MDSC which secrete TGF-β and impair NK activity. Finally, tumor expressed ligands, such as NKG2DL, TRAIL-R, and FAS, are upregulated during IR, enhancing the recognition of malignant cells by NK cells. However, PD-L1, classical HLA class I, sNKG2DL are also upregulated during IR, impairing the immunogenicity of tumor cells and NK cell recognition. See the main text for details. IR, ionizing radiation; NK cell, natural killer cell; IFN-γ, interferon-γ; TNF-α, tumor necrosis factor-α; MAPK, mitogen-activated protein kinase; ATM, ataxia telangiectasia mutated; NF-κB, nuclear factor kappa B; IL, interleukin; DC, dendritic cell; LDIR, low-dose ionizing radiation; HDIR, high-dose ionizing radiation; TAN, tumor-associated neutrophil; Treg, regulatory T cell; MDSC, myeloid-derived suppressor cell; TGF-β, transforming growth factor-β; NKG2DL, natural killer group 2 member D ligand; TRAIL-R, TNF-related apoptosis-inducing ligand-receptor; PD-L1, programmed death ligand 1; HLA, human leukocyte antigen; sNKG2DL, soluble natural killer group 2 member D ligand.
